Selenocysteinyl-tRNA(Sec) biosynthesis in Streptococcus thermophilus (strain ATCC BAA-491 / LMD-9)

Class: Aminoacyl-tRNA biosynthesis

Sub-pathway: L-seryl-tRNA(Sec) from L-serine and tRNA(Sec)
Step 1 of 1: Serine--tRNA ligase, gene serS (STER_0368), UniProt Q03MA3, EC 6.1.1.11
  tRNA(Ser) + L-serine + ATP = L-seryl-tRNA(Ser) + AMP + diphosphate + H(+) [RHEA:12292]
  tRNA(Sec) + L-serine + ATP = L-seryl-tRNA(Sec) + AMP + diphosphate + H(+) [RHEA:42580]
  Location: Cytoplasm
  Evidence for the pathway: by sequence model
